FAM49B promotes breast cancer proliferation, metastasis, and chemoresistance by stabilizing ELAVL1 protein and regulating downstream Rab10/TLR4 pathway
FAM49B promotes breast cancer proliferation, metastasis, and chemoresistance by stabilizing ELAVL1 protein and regulating downstream Rab10/TLR4 pathway. Yanhui Li, et al. Cancer Cell Int. 2021;21:534. PMC8513284, F10

The signaling pathway proposed in this study

Automatic matches of the figure's words to Homo sapiens gene names (unchecked): ELAVL1, RAB10, TLR4, CTNNB1
